A lipid-related gene of Homo sapiens (LIPID MAPS Proteome Database).

EC Number: 6.2.1.3
Summary: The protein encoded by this gene is an isozyme of the long-chain fatty-acid-coenzyme A ligase family. Although differing in substrate specificity, subcellular localization, and tissue distribution, all isozymes of this family convert free long-chain fatty acids into fatty acyl-CoA esters, and thereby play a key role in lipid biosynthesis and fatty acid degradation. This isozyme preferentially utilizes arachidonate as substrate. The absence of this enzyme may contribute to the mental retardation or Alport syndrome. Alternative splicing of this gene generates 2 transcript variants. [provided by RefSeq, Jul 2008]
Catalytic Activity: ATP + a long-chain fatty acid + CoA = AMP + diphosphate + an acyl-CoA.
Cofactor: Name=Mg(2+); Xref=ChEBI
Disease: Alport syndrome with mental retardation, midface hypoplasia and elliptocytosis (ATS-MR) [MIM
Disease: Mental retardation, X-linked 63 (MRX63) [MIM
Function: Activation of long-chain fatty acids for both synthesis of cellular lipids, and degradation via beta-oxidation. Preferentially uses arachidonate and eicosapentaenoate as substrates.
Similarity: Belongs to the ATP-dependent AMP-binding enzyme family.
Subcellular Location: Mitochondrion outer membrane ; Single-pass type III membrane protein . Peroxisome membrane ; Single-pass type III membrane protein {ECO
KEGG pathways: Adipocytokine signaling pathway; PPAR signaling pathway; Peroxisome
GO function: ATP binding (IEA); arachidonate-CoA ligase activity (IDA); long-chain fatty acid-CoA ligase activity (IDA); very long-chain fatty acid-CoA ligase activity (IMP)
GO process: cellular lipid metabolic process (TAS); dendritic spine development (IEA); embryonic process involved in female pregnancy (IEA); fatty acid transport (IEA); lipid biosynthetic process (IDA); lipid metabolic process (IDA); long-chain fatty acid metabolic process (IDA); long-chain fatty-acyl-CoA biosynthetic process (TAS); negative regulation of prostaglandin secretion (IDA); positive regulation of cell growth (IDA); response to interleukin-15 (IEA); response to nutrient (IEA); small molecule metabolic process (TAS); triglyceride biosynthetic process (TAS)
GO component: ER-mitochondrion membrane contact site (IDA); cytoplasm (IDA); endoplasmic reticulum membrane (TAS); extracellular vesicular exosome (IDA); integral component of membrane (IEA); lipid particle (IDA); membrane (IDA); mitochondrial outer membrane (IEA); neuronal cell body (IEA); peroxisome (IEA)
Domains: AMP-binding, conserved site; AMP-dependent synthetase/ligase

This is ACSL4, acyl-CoA synthetase long-chain family member 4 (Homo sapiens).